Organism: Agrobacterium fabrum (strain C58 / ATCC 33970) (Agrobacterium tumefaciens (strain C58))

Member: Acyl carrier protein AcpP, gene acpP (Atu1096), UniProt Q8UGE2
  Location: Cytoplasm
  Function: Carrier of the growing fatty acid chain in fatty acid biosynthesis.
  Evidence for the pathway: by sequence model
Member: 3-hydroxydecanoyl-[acyl-carrier-protein] dehydratase, gene fabA (Atu0151), UniProt Q7D235, EC 4.2.1.59, 5.3.3.14
  a (3R)-hydroxyacyl-[ACP] = a (2E)-enoyl-[ACP] + H2O [RHEA:13097]
  (3R)-hydroxydecanoyl-[ACP] = (2E)-decenoyl-[ACP] + H2O [RHEA:41860]
  (2E)-decenoyl-[ACP] = (3Z)-decenoyl-[ACP] [RHEA:23568]
  Location: Cytoplasm
  Function: Necessary for the introduction of cis unsaturation into fatty acids. Catalyzes the dehydration of (3R)-3-hydroxydecanoyl-ACP to E-(2)-decenoyl-ACP and then its isomerization to Z-(3)-decenoyl-ACP. Can catalyze the dehydratase reaction for beta-hydroxyacyl-ACPs with saturated chain lengths up to 16:0, being most active on intermediate chain length.
  Evidence for the pathway: by sequence model
Member: Beta-ketoacyl-[acyl-carrier-protein] synthase III, gene fabH (Atu1179), UniProt Q8UG62, EC 2.3.1.180
  malonyl-[ACP] + acetyl-CoA + H(+) = 3-oxobutanoyl-[ACP] + CO2 + CoA [RHEA:12080]
  Location: Cytoplasm
  Evidence for the pathway: by sequence model

Pathway: fatty acid biosynthesis (lipid metabolism) in Agrobacterium fabrum (strain C58 / ATCC 33970) (Agrobacterium tumefaciens (strain C58)).
